iE2348C_1286: Transport, Outer Membrane Porin (part 1 of 2)
Organism: Escherichia coli O127:H6 str. E2348/69
271 reactions and 6 genes.

- H2O [extracellular space] <=> H2O [periplasm]. H2O transport via diffusion (extracellular to periplasm), encoded by E2348C_RS05005 or E2348C_RS12650 or E2348C_RS01240 or E2348C_RS08040 or E2348C_RS08210 or E2348C_RS04900 (can also be spontaneous). Rhea 29668, 29669; MetaNetX MNXR98641.
- Xanthine [extracellular space] <=> Xanthine [periplasm]. Xanthine transport via diffusion (extracellular to periplasm), encoded by E2348C_RS01240 or E2348C_RS04900 or E2348C_RS08210 or E2348C_RS12650. MetaNetX MNXR105226.
- Xanthosine 5'-phosphate [extracellular space] <=> Xanthosine 5'-phosphate [periplasm]. XMP transport via diffusion (extracellular to periplasm), encoded by E2348C_RS01240 or E2348C_RS04900 or E2348C_RS08210 or E2348C_RS12650. MetaNetX MNXR105231.
- Decanoate (n-C10:0) [extracellular space] <=> Decanoate (n-C10:0) [periplasm]. Decanoate transport via diffusion (extracellular to periplasm), encoded by E2348C_RS01240 or E2348C_RS04900 or E2348C_RS08210 or E2348C_RS12650. MetaNetX MNXR97181.
- DCMP [extracellular space] <=> DCMP [periplasm]. DCMP transport via diffusion (extracellular to periplasm), encoded by E2348C_RS01240 or E2348C_RS04900 or E2348C_RS08210 or E2348C_RS12650. MetaNetX MNXR97186.
- Xanthosine [extracellular space] <=> Xanthosine [periplasm]. Xanthosine transport via diffusion (extracellular to periplasm), encoded by E2348C_RS01240 or E2348C_RS04900 or E2348C_RS08210 or E2348C_RS12650. MetaNetX MNXR105247.
- Mercury charged 2 [extracellular space] <=> Mercury charged 2 [periplasm]. Mercury (Hg+2) transport via diffusion (extracellular to periplasm), encoded by E2348C_RS01240 or E2348C_RS04900 or E2348C_RS08210 or E2348C_RS12650. Rhea 32815, 32817; MetaNetX MNXR100625.
- L-Xylulose [extracellular space] <=> L-Xylulose [periplasm]. L-xylulose transport via diffusion (extracellular to periplasm), encoded by E2348C_RS01240 or E2348C_RS04900 or E2348C_RS08210 or E2348C_RS12650. MetaNetX MNXR138931.
- 2-Dehydro-3-deoxy-D-gluconate [extracellular space] <=> 2-Dehydro-3-deoxy-D-gluconate [periplasm]. 2-dehydro-3-deoxy-D-gluconate transport via diffusion (extracellular to periplasm), encoded by E2348C_RS04900 or E2348C_RS08210 or E2348C_RS12650 or E2348C_RS01240. MetaNetX MNXR138208.
- L-Histidine [extracellular space] <=> L-Histidine [periplasm]. L-histidine transport via diffusion (extracellular to periplasm), encoded by E2348C_RS01240 or E2348C_RS04900 or E2348C_RS08210 or E2348C_RS12650. MetaNetX MNXR100649.
- D-Xylose [extracellular space] <=> D-Xylose [periplasm]. D-xylose transport via diffusion (extracellular to periplasm), encoded by E2348C_RS01240 or E2348C_RS04900 or E2348C_RS08210 or E2348C_RS12650. MetaNetX MNXR105270.
- L-Homoserine [extracellular space] <=> L-Homoserine [periplasm]. L-homoserine transport via diffusion (extracellular to periplasm), encoded by E2348C_RS01240 or E2348C_RS04900 or E2348C_RS08210 or E2348C_RS12650. MetaNetX MNXR100678.
- DGMP [extracellular space] <=> DGMP [periplasm]. DGMP transport via diffusion (extracellular to periplasm), encoded by E2348C_RS01240 or E2348C_RS04900 or E2348C_RS08210 or E2348C_RS12650. MetaNetX MNXR97322.
- 3-(3-hydroxy-phenyl)propionate [extracellular space] <=> 3-(3-hydroxy-phenyl)propionate [periplasm]. 3-(3-hydroxyphenyl)propionate transport via diffusion (extracellular to periplasm), encoded by E2348C_RS04900 or E2348C_RS08210 or E2348C_RS12650 or E2348C_RS01240. MetaNetX MNXR100697.
- Deoxyguanosine [extracellular space] <=> Deoxyguanosine [periplasm]. Deoxyguanosine transport via diffusion (extracellular to periplasm), encoded by E2348C_RS01240 or E2348C_RS04900 or E2348C_RS08210 or E2348C_RS12650. MetaNetX MNXR97324.
- Dimethyl sulfide [extracellular space] <=> Dimethyl sulfide [periplasm]. Dimethyl sulfide transport via diffusion (extracellular to periplasm), encoded by E2348C_RS01240 or E2348C_RS04900 or E2348C_RS08210 or E2348C_RS12650. MetaNetX MNXR97534.
- Acetoacetate [extracellular space] <=> Acetoacetate [periplasm]. Acetoacetate transport via diffusion (extracellular to periplasm), encoded by E2348C_RS01240 or E2348C_RS04900 or E2348C_RS08210 or E2348C_RS12650. Rhea 29753, 29752; MetaNetX MNXR95208.
- Phenethylamine [extracellular space] <=> Phenethylamine [periplasm]. Phenethylamine transport via diffusion (extracellular to periplasm), encoded by E2348C_RS01240 or E2348C_RS04900 or E2348C_RS08210 or E2348C_RS12650. Rhea 29745, 29744; MetaNetX MNXR102462.
- Zinc [extracellular space] <=> Zinc [periplasm]. Zinc (Zn+2) transport via diffusion (extracellular to periplasm), encoded by E2348C_RS01240 or E2348C_RS04900 or E2348C_RS08210 or E2348C_RS12650. Rhea 29353, 29351; MetaNetX MNXR105280.
- L-alanine-D-glutamate-meso-2,6-diaminoheptanedioate [extracellular space] <=> L-alanine-D-glutamate-meso-2,6-diaminoheptanedioate [periplasm]. LalaDgluMdap (tripeptide) transport via diffusion (extracellular to periplasm), encoded by E2348C_RS01240 or E2348C_RS04900 or E2348C_RS08210 or E2348C_RS12650. MetaNetX MNXR94971.
- 3 UMP [extracellular space] <=> 3 UMP [periplasm]. 3UMP transport via diffusion (extracellular to periplasm), encoded by E2348C_RS01240 or E2348C_RS04900 or E2348C_RS08210 or E2348C_RS12650. MetaNetX MNXR94983.
- Indole [extracellular space] <=> Indole [periplasm]. Indole transport via diffusion (extracellular to periplasm), encoded by E2348C_RS01240 or E2348C_RS04900 or E2348C_RS08210 or E2348C_RS12650. MetaNetX MNXR100836.
- Acetaldehyde [extracellular space] <=> Acetaldehyde [periplasm]. Acetaldehyde transport via diffusion (extracellular to periplasm), encoded by E2348C_RS01240 or E2348C_RS04900 or E2348C_RS08210 or E2348C_RS12650. MetaNetX MNXR95212.
- Dopamine [extracellular space] <=> Dopamine [periplasm]. Dopamine transport via diffusion (extracellular to periplasm), encoded by E2348C_RS01240 or E2348C_RS04900 or E2348C_RS08210 or E2348C_RS12650. MetaNetX MNXR97758.
- Doxorubicin [extracellular space] <=> Doxorubicin [periplasm]. Doxorubicin transport via diffusion (extracellular to periplasm), encoded by E2348C_RS08210 or E2348C_RS12650 or E2348C_RS04900 or E2348C_RS01240. Rhea 35079, 35081; MetaNetX MNXR97760.
- Myo-Inositol [extracellular space] <=> Myo-Inositol [periplasm]. Inositol transport via diffusion (extracellular to periplasm), encoded by E2348C_RS01240 or E2348C_RS04900 or E2348C_RS08210 or E2348C_RS12650. Rhea 32867, 32869; MetaNetX MNXR100848.
- N-Acetyl-D-galactosamine 1-phosphate [extracellular space] <=> N-Acetyl-D-galactosamine 1-phosphate [periplasm]. N-acetyl-D-galactosamine 1-phosphate transport via diffusion (extracellular to periplasm), encoded by E2348C_RS01240 or E2348C_RS04900 or E2348C_RS08210 or E2348C_RS12650. MetaNetX MNXR95234.
- N-Acetyl-D-galactosamine [extracellular space] <=> N-Acetyl-D-galactosamine [periplasm]. N-acetyl-D-galactosamine transport via diffusion (extracellular to periplasm), encoded by E2348C_RS01240 or E2348C_RS04900 or E2348C_RS08210 or E2348C_RS12650. MetaNetX MNXR95244.
- 4-Hydroxyphenylacetaldehyde [extracellular space] <=> 4-Hydroxyphenylacetaldehyde [periplasm]. 4-hydroxyphenylacetaldehyde transport via diffusion (extracellular to periplasm), encoded by E2348C_RS01240 or E2348C_RS04900 or E2348C_RS08210 or E2348C_RS12650. MetaNetX MNXR95017.
- Dihydroxyacetone [extracellular space] <=> Dihydroxyacetone [periplasm]. Dihydroxyacetone transport via diffusion (extracellular to periplasm), encoded by E2348C_RS01240 or E2348C_RS04900 or E2348C_RS08210 or E2348C_RS12650. MetaNetX MNXR97367.
- Tyramine [extracellular space] <=> Tyramine [periplasm]. Tyramine transport via diffusion (extracellular to periplasm), encoded by E2348C_RS01240 or E2348C_RS04900 or E2348C_RS08210 or E2348C_RS12650. MetaNetX MNXR104985.
- N-Acetyl-D-glucosamine 1-phosphate [extracellular space] <=> N-Acetyl-D-glucosamine 1-phosphate [periplasm]. N-acetyl-D-glucosamine 1-phosphate transport via diffusion (extracellular to periplasm), encoded by E2348C_RS01240 or E2348C_RS04900 or E2348C_RS08210 or E2348C_RS12650. MetaNetX MNXR95246.
- L-Phenylalanine [extracellular space] <=> L-Phenylalanine [periplasm]. L-phenylalanine transport via diffusion (extracellular to periplasm), encoded by E2348C_RS01240 or E2348C_RS04900 or E2348C_RS08210 or E2348C_RS12650. Rhea 27952, 27951; MetaNetX MNXR102637.
- Isethionic acid [extracellular space] <=> Isethionic acid [periplasm]. Isethionate transport via diffusion (extracellular to periplasm), encoded by E2348C_RS01240 or E2348C_RS04900 or E2348C_RS08210 or E2348C_RS12650. MetaNetX MNXR100881.
- Hexanoate (n-C6:0) [extracellular space] <=> Hexanoate (n-C6:0) [periplasm]. Hexanoate transport via diffusion (extracellular to periplasm), encoded by E2348C_RS12650 or E2348C_RS01240 or E2348C_RS04900 or E2348C_RS08210. MetaNetX MNXR100750.
- L-alanine-D-glutamate-meso-2,6-diaminoheptanedioate-D-alanine [extracellular space] <=> L-alanine-D-glutamate-meso-2,6-diaminoheptanedioate-D-alanine [periplasm]. LalaDgluMdapDala (pentapeptide) transport via diffusion (extracellular to periplasm), encoded by E2348C_RS01240 or E2348C_RS04900 or E2348C_RS08210 or E2348C_RS12650. MetaNetX MNXR95051.
- 5-Dehydro-D-gluconate [extracellular space] <=> 5-Dehydro-D-gluconate [periplasm]. 5-Dehydro-D-gluconate transport via diffusion (extracellular to periplasm), encoded by E2348C_RS01240 or E2348C_RS04900 or E2348C_RS12650 or E2348C_RS08210. MetaNetX MNXR95067.
- N-Acetyl-D-glucosamine [extracellular space] <=> N-Acetyl-D-glucosamine [periplasm]. N-Acetyl-D-glucosamine transport via diffusion (extracellular to periplasm), encoded by E2348C_RS01240 or E2348C_RS04900 or E2348C_RS08210 or E2348C_RS12650. MetaNetX MNXR95252.
- D-Serine [extracellular space] <=> D-Serine [periplasm]. D-serine transport via diffusion (extracellular to periplasm), encoded by E2348C_RS01240 or E2348C_RS04900 or E2348C_RS08210 or E2348C_RS12650. Rhea 29457, 29456; MetaNetX MNXR97799.
- Phosphate [extracellular space] <=> Phosphate [periplasm]. Phosphate transport via diffusion (extracellular to periplasm), encoded by E2348C_RS01240 or E2348C_RS04900 or E2348C_RS08210 or E2348C_RS12650. Rhea 32824, 32826; MetaNetX MNXR102871.
- DTMP [extracellular space] <=> DTMP [periplasm]. DTMP transport via diffusion (extracellular to periplasm), encoded by E2348C_RS01240 or E2348C_RS04900 or E2348C_RS08210 or E2348C_RS12650. MetaNetX MNXR97806.
- DUMP [extracellular space] <=> DUMP [periplasm]. DUMP transport via diffusion (extracellular to periplasm), encoded by E2348C_RS01240 or E2348C_RS04900 or E2348C_RS08210 or E2348C_RS12650. MetaNetX MNXR97813.
- 5-Methylthio-D-ribose [extracellular space] <=> 5-Methylthio-D-ribose [periplasm]. 5-Methylthio-D-ribose transport via proton diffusion (extracellular to periplasm), encoded by E2348C_RS08210 or E2348C_RS04900 or E2348C_RS12650 or E2348C_RS01240. Rhea 34955, 34958; MetaNetX MNXR95091.
- Hypoxanthine [extracellular space] <=> Hypoxanthine [periplasm]. Hypoxanthine transport via diffusion (extracellular to periplasm), encoded by E2348C_RS01240 or E2348C_RS04900 or E2348C_RS08210 or E2348C_RS12650. MetaNetX MNXR100749.
- H+ [extracellular space] <=> H+ [periplasm]. Proton transport via diffusion (extracellular to periplasm), encoded by E2348C_RS04900 or E2348C_RS08210 or E2348C_RS12650 or E2348C_RS01240. Rhea 34980, 34981; MetaNetX MNXR100765.
- L-Idonate [extracellular space] <=> L-Idonate [periplasm]. L-idonate transport via diffusion (extracellular to periplasm), encoded by E2348C_RS01240 or E2348C_RS04900 or E2348C_RS08210 or E2348C_RS12650. MetaNetX MNXR100804.
- DIMP C10H12N4O7P [extracellular space] <=> DIMP C10H12N4O7P [periplasm]. DIMP transport via diffusion (extracellular to periplasm), encoded by E2348C_RS01240 or E2348C_RS04900 or E2348C_RS08210 or E2348C_RS12650. MetaNetX MNXR97463.
- N-Acetyl-D-mannosamine [extracellular space] <=> N-Acetyl-D-mannosamine [periplasm]. N-acetyl-D-mannosamine transport via diffusion (extracellular to periplasm), encoded by E2348C_RS01240 or E2348C_RS04900 or E2348C_RS08210 or E2348C_RS12650. MetaNetX MNXR95277.
- N-Acetylmuramate [extracellular space] => N-Acetylmuramate [periplasm]. N-acetylmuramate transport via diffusion (extracellular to periplasm), encoded by E2348C_RS01240 or E2348C_RS04900 or E2348C_RS08210 or E2348C_RS12650. MetaNetX MNXR95279.
- Potassium [extracellular space] <=> Potassium [periplasm]. Potassium transport via diffusion (extracellular to periplasm), encoded by E2348C_RS01240 or E2348C_RS04900 or E2348C_RS08210 or E2348C_RS12650. Rhea 29463, 29464; MetaNetX MNXR100950.
- 4-Aminobutanoate [extracellular space] <=> 4-Aminobutanoate [periplasm]. 4-aminobutyrate transport via diffusion (extracellular to periplasm), encoded by E2348C_RS01240 or E2348C_RS04900 or E2348C_RS08210 or E2348C_RS12650. Rhea 35035, 35036; MetaNetX MNXR94993.
- Deoxyinosine [extracellular space] <=> Deoxyinosine [periplasm]. Deoxyinosine transport via diffusion (extracellular to periplasm), encoded by E2348C_RS01240 or E2348C_RS04900 or E2348C_RS08210 or E2348C_RS12650. MetaNetX MNXR97466.
- L-Lactate [extracellular space] <=> L-Lactate [periplasm]. L-lactate transport via diffusion (extracellular to periplasm), encoded by E2348C_RS04900 or E2348C_RS08210 or E2348C_RS12650 or E2348C_RS01240. Rhea 34989, 34988; MetaNetX MNXR100999.
- L-Isoleucine [extracellular space] <=> L-Isoleucine [periplasm]. L-isoleucine transport via diffusion (extracellular to periplasm), encoded by E2348C_RS01240 or E2348C_RS04900 or E2348C_RS08210 or E2348C_RS12650. MetaNetX MNXR100824.
- L-alanine-D-glutamate [extracellular space] <=> L-alanine-D-glutamate [periplasm]. L-alanyl-D-glutamate transport via diffusion (extracellular to periplasm), encoded by E2348C_RS12650 or E2348C_RS08210 or E2348C_RS01240 or E2348C_RS04900. Rhea 35127, 35128; MetaNetX MNXR101003.
- L-alanine-L-glutamate [extracellular space] <=> L-alanine-L-glutamate [periplasm]. L-alanyl-L-glutamate transport via diffusion (extracellular to periplasm), encoded by E2348C_RS12650 or E2348C_RS08210 or E2348C_RS01240 or E2348C_RS04900. Rhea 35136, 35137; MetaNetX MNXR101005.
- Lactose [extracellular space] <=> Lactose [periplasm]. Lactose transport via diffusion (extracellular to periplasm), encoded by E2348C_RS01240 or E2348C_RS04900 or E2348C_RS08210 or E2348C_RS12650. MetaNetX MNXR101027.
- O-Acetyl-L-serine [extracellular space] <=> O-Acetyl-L-serine [periplasm]. O-Acetyl-L-serine transport via diffusion (extracellular to periplasm), encoded by E2348C_RS08210 or E2348C_RS12650 or E2348C_RS01240 or E2348C_RS04900. Rhea 29659, 29660; MetaNetX MNXR95416.
- Dimethyl sulfoxide [extracellular space] <=> Dimethyl sulfoxide [periplasm]. Dimethyl sulfoxide transport via diffusion (extracellular to periplasm), encoded by E2348C_RS01240 or E2348C_RS04900 or E2348C_RS08210 or E2348C_RS12650. Rhea 29700, 29701; MetaNetX MNXR97533.
- IMP [extracellular space] <=> IMP [periplasm]. IMP transport via diffusion (extracellular to periplasm), encoded by E2348C_RS01240 or E2348C_RS04900 or E2348C_RS08210 or E2348C_RS12650. MetaNetX MNXR100831.
- D-Fructose 6-phosphate [extracellular space] <=> D-Fructose 6-phosphate [periplasm]. Fructose 6-phosphate transport via diffusion (extracellular to periplasm), encoded by E2348C_RS01240 or E2348C_RS04900 or E2348C_RS08210 or E2348C_RS12650. MetaNetX MNXR99076.
- Phenylpropanoate [extracellular space] <=> Phenylpropanoate [periplasm]. 3-phenylpropionate transport via diffusion (extracellular to periplasm), encoded by E2348C_RS01240 or E2348C_RS04900 or E2348C_RS08210 or E2348C_RS12650. Rhea 29748, 29750; MetaNetX MNXR103136.
- L-Leucine [extracellular space] <=> L-Leucine [periplasm]. L-leucine transport via diffusion (extracellular to periplasm), encoded by E2348C_RS01240 or E2348C_RS04900 or E2348C_RS08210 or E2348C_RS12650. MetaNetX MNXR101057.
- Acetate [extracellular space] <=> Acetate [periplasm]. Acetate transport via diffusion (extracellular to periplasm), encoded by E2348C_RS01240 or E2348C_RS04900 or E2348C_RS08210 or E2348C_RS12650. Rhea 27817, 27814; MetaNetX MNXR95431.
- Adenine [extracellular space] <=> Adenine [periplasm]. Adenine transport via diffusion (extracellular to periplasm), encoded by E2348C_RS01240 or E2348C_RS04900 or E2348C_RS08210 or E2348C_RS12650. MetaNetX MNXR95445.
- (R)-Pantothenate [extracellular space] <=> (R)-Pantothenate [periplasm]. Pantothenate transport via diffusion (extracellular to periplasm), encoded by E2348C_RS01240 or E2348C_RS04900 or E2348C_RS08210 or E2348C_RS12650. Rhea 34978, 34975; MetaNetX MNXR103051.
- Phosphonate [extracellular space] <=> Phosphonate [periplasm]. Phosphonate transport via diffusion (extracellular to periplasm), encoded by E2348C_RS01240 or E2348C_RS04900 or E2348C_RS08210 or E2348C_RS12650. MetaNetX MNXR103151.
- Agmatine [extracellular space] <=> Agmatine [periplasm]. Agmatine transport via diffusion (extracellular to periplasm), encoded by E2348C_RS01240 or E2348C_RS04900 or E2348C_RS08210 or E2348C_RS12650. MetaNetX MNXR95556.
- Lipoate [extracellular space] <=> Lipoate [periplasm]. Lipoate transport via diffusion (extracellular to periplasm), encoded by E2348C_RS08210 or E2348C_RS12650 or E2348C_RS04900 or E2348C_RS01240. Rhea 29755, 29758; MetaNetX MNXR101092.
- L-Prolinylglycine [extracellular space] <=> L-Prolinylglycine [periplasm]. L-Prolinylglycine transport via diffusion (extracellular to periplasm), encoded by E2348C_RS01240 or E2348C_RS04900 or E2348C_RS08210 or E2348C_RS12650. MetaNetX MNXR103191.
- Propanal [extracellular space] <=> Propanal [periplasm]. Propanal transport via diffusion (extracellular to periplasm), encoded by E2348C_RS01240 or E2348C_RS04900 or E2348C_RS08210 or E2348C_RS12650. MetaNetX MNXR103071.
- 2(alpha-D-Mannosyl)-D-glycerate [extracellular space] <=> 2(alpha-D-Mannosyl)-D-glycerate [periplasm]. 2-O-alpha-mannosyl-D-glycerate transport via diffusion (extracellular to periplasm), encoded by E2348C_RS01240 or E2348C_RS04900 or E2348C_RS08210 or E2348C_RS12650. MetaNetX MNXR101395.
- Propionate (n-C3:0) [extracellular space] <=> Propionate (n-C3:0) [periplasm]. Propionate transport via diffusion, encoded by E2348C_RS08210 or E2348C_RS04900 or E2348C_RS12650 or E2348C_RS01240. MetaNetX MNXR103094.
- Ethanolamine [extracellular space] <=> Ethanolamine [periplasm]. Ethanolamine transport via diffusion (extracellular), encoded by E2348C_RS01240 or E2348C_RS04900 or E2348C_RS08210 or E2348C_RS12650. Rhea 32750, 32749; MetaNetX MNXR97974.
- Ethanesulfonate [extracellular space] <=> Ethanesulfonate [periplasm]. Ethanesulfonate transport via diffusion (extracellular to periplasm), encoded by E2348C_RS01240 or E2348C_RS04900 or E2348C_RS08210 or E2348C_RS12650. MetaNetX MNXR97978.
- Ethanol [extracellular space] <=> Ethanol [periplasm]. Ethanol transport via diffusion (extracellular to periplasm), encoded by E2348C_RS01240 or E2348C_RS04900 or E2348C_RS08210 or E2348C_RS12650. Rhea 35269, 35267; MetaNetX MNXR97980.
- L-Proline [extracellular space] <=> L-Proline [periplasm]. L-proline transport via diffusion (extracellular to periplasm), encoded by E2348C_RS08210 or E2348C_RS12650 or E2348C_RS01240 or E2348C_RS04900. MetaNetX MNXR103213.
- Psicoselysine [extracellular space] <=> Psicoselysine [periplasm]. Psicoselysine transporter via diffusion (extracellular), encoded by E2348C_RS12650 or E2348C_RS08210 or E2348C_RS01240 or E2348C_RS04900. Rhea 28450, 28453; MetaNetX MNXR103228.
- 2-Oxoglutarate [extracellular space] <=> 2-Oxoglutarate [periplasm]. Alpha-ketoglutarate transport via diffusion (extracellular to periplasm), encoded by E2348C_RS01240 or E2348C_RS04900 or E2348C_RS08210 or E2348C_RS12650. MetaNetX MNXR95663.
- D-Alanyl-D-alanine [extracellular space] <=> D-Alanyl-D-alanine [periplasm]. D-alanyl-D-alanine (DalaDala) transport via diffusion (extracellular to periplasm), encoded by E2348C_RS01240 or E2348C_RS04900 or E2348C_RS08210 or E2348C_RS12650. MetaNetX MNXR95679.
- Formaldehyde [extracellular space] <=> Formaldehyde [periplasm]. Formaldehyde transport via diffusion (extracellular to periplasm), encoded by E2348C_RS01240 or E2348C_RS04900 or E2348C_RS08210 or E2348C_RS12650. MetaNetX MNXR99238.
- O-Phospho-L-serine [extracellular space] <=> O-Phospho-L-serine [periplasm]. Phospho-L-serine transport via diffusion (extracellular to periplasm), encoded by E2348C_RS01240 or E2348C_RS04900 or E2348C_RS08210 or E2348C_RS12650. MetaNetX MNXR103246.
- Glycerophosphoglycerol [extracellular space] <=> Glycerophosphoglycerol [periplasm]. Glycerophoglycerol transport via diffusion (extracellular to periplasm), encoded by E2348C_RS01240 or E2348C_RS04900 or E2348C_RS08210 or E2348C_RS12650. MetaNetX MNXR99886.
- Sn-Glycero-3-phospho-1-inositol [extracellular space] <=> Sn-Glycero-3-phospho-1-inositol [periplasm]. Glycero-3-phospho-1-inositol transport via diffusion (extracellular to periplasm), encoded by E2348C_RS01240 or E2348C_RS04900 or E2348C_RS08210 or E2348C_RS12650. Rhea 32918, 32917; MetaNetX MNXR99888.
- S-Methyl-L-methionine [extracellular space] <=> S-Methyl-L-methionine [periplasm]. S-methyl-L-methionine transport via diffusion (extracellular to periplasm), encoded by E2348C_RS01240 or E2348C_RS04900 or E2348C_RS08210 or E2348C_RS12650. MetaNetX MNXR101659.
- Glycerophosphoserine [extracellular space] <=> Glycerophosphoserine [periplasm]. Glycerophosphserine transport via diffusion (extracellular to periplasm), encoded by E2348C_RS01240 or E2348C_RS04900 or E2348C_RS08210 or E2348C_RS12650. MetaNetX MNXR99893.
- L-Serine [extracellular space] <=> L-Serine [periplasm]. L-serine transport via diffusion (extracellular to periplasm), encoded by E2348C_RS01240 or E2348C_RS04900 or E2348C_RS08210 or E2348C_RS12650. Rhea 35033, 35034; MetaNetX MNXR104354.
- L-Aspartate [extracellular space] <=> L-Aspartate [periplasm]. L-aspartate transport via diffusion (extracellular to periplasm), encoded by E2348C_RS01240 or E2348C_RS04900 or E2348C_RS08210 or E2348C_RS12650. MetaNetX MNXR96107.
- L-Alanine [extracellular space] <=> L-Alanine [periplasm]. L-alanine transport via diffusion (extracellular to periplasm), encoded by E2348C_RS01240 or E2348C_RS04900 or E2348C_RS08210 or E2348C_RS12650. MetaNetX MNXR95706.
- L-Lysine [extracellular space] <=> L-Lysine [periplasm]. L-lysine transport via diffusion (extracellular to periplasm), encoded by E2348C_RS01240 or E2348C_RS04900 or E2348C_RS08210 or E2348C_RS12650. MetaNetX MNXR101269.
- D-Mannitol [extracellular space] <=> D-Mannitol [periplasm]. Mannitol transport via diffusion (extracellular to periplasm), encoded by E2348C_RS01240 or E2348C_RS04900 or E2348C_RS08210 or E2348C_RS12650. MetaNetX MNXR101678.
- L-Lyxose [extracellular space] <=> L-Lyxose [periplasm]. L-Lyxose transport via diffusion (extracellular to periplasm), encoded by E2348C_RS01240 or E2348C_RS04900 or E2348C_RS08210 or E2348C_RS12650. MetaNetX MNXR101272.
- AMP [extracellular space] <=> AMP [periplasm]. AMP transport via diffusion (extracellular to periplasm), encoded by E2348C_RS12650 or E2348C_RS04900 or E2348C_RS08210 or E2348C_RS01240. MetaNetX MNXR95830.
- Allantoin [extracellular space] <=> Allantoin [periplasm]. Allantoin transport via diffusion (extracellular to periplasm), encoded by E2348C_RS01240 or E2348C_RS04900 or E2348C_RS08210 or E2348C_RS12650. MetaNetX MNXR95771.
- Fe2+ [extracellular space] <=> Fe2+ [periplasm]. Iron (II) transport via diffusion (extracellular to periplasm), encoded by E2348C_RS01240 or E2348C_RS04900 or E2348C_RS08210 or E2348C_RS12650. Rhea 28488, 28487; MetaNetX MNXR99505.
- D-Malate [extracellular space] <=> D-Malate [periplasm]. D-Malate transport via diffusion (extracellular to periplasm), encoded by E2348C_RS12650 or E2348C_RS08210 or E2348C_RS01240 or E2348C_RS04900. MetaNetX MNXR101341.
- D-Allose [extracellular space] <=> D-Allose [periplasm]. Allose transport via diffusion (extracellular to periplasm), encoded by E2348C_RS01240 or E2348C_RS04900 or E2348C_RS08210 or E2348C_RS12650. MetaNetX MNXR95776.
- Putrescine [extracellular space] <=> Putrescine [periplasm]. Putrescine transport via diffusion (extracellular to periplasm), encoded by E2348C_RS01240 or E2348C_RS04900 or E2348C_RS08210 or E2348C_RS12650. MetaNetX MNXR103339.
- Pyridoxamine [extracellular space] <=> Pyridoxamine [periplasm]. Pyridoxamine transport via diffusion (extracellular), encoded by E2348C_RS12650 or E2348C_RS04900 or E2348C_RS08210 or E2348C_RS01240. Rhea 28468, 28467; MetaNetX MNXR103358.
- 3-Hydroxypropanoate [extracellular space] <=> 3-Hydroxypropanoate [periplasm]. 3-hydroxypropionate transport via diffusion (extracellular to periplasm), encoded by E2348C_RS08210 or E2348C_RS04900 or E2348C_RS12650 or E2348C_RS01240. Rhea 34951, 34953; MetaNetX MNXR94904.
- D-Glucose 6-phosphate [extracellular space] <=> D-Glucose 6-phosphate [periplasm]. Glucose 6-phosphate transport via diffusion (extracellular to periplasm), encoded by E2348C_RS01240 or E2348C_RS04900 or E2348C_RS08210 or E2348C_RS12650. MetaNetX MNXR99915.
- Alpha-D-Galactose 1-phosphate [extracellular space] <=> Alpha-D-Galactose 1-phosphate [periplasm]. D-galactose 1-phosphate transport via diffusion (extracellular to periplasm), encoded by E2348C_RS01240 or E2348C_RS04900 or E2348C_RS08210 or E2348C_RS12650. MetaNetX MNXR99923.
- Beta D-Galactose [extracellular space] <=> Beta D-Galactose [periplasm]. Beta D-galactose transport via diffusion (extracellular to periplasm), encoded by E2348C_RS01240 or E2348C_RS04900 or E2348C_RS08210 or E2348C_RS12650. MetaNetX MNXR99953.
- Manganese [extracellular space] <=> Manganese [periplasm]. Manganese (Mn+2) transport via diffusion (extracellular to periplasm), encoded by E2348C_RS01240 or E2348C_RS04900 or E2348C_RS08210 or E2348C_RS12650. Rhea 28702, 28699; MetaNetX MNXR101670.
- Beta-Alanine [extracellular space] <=> Beta-Alanine [periplasm]. Beta-alanine transport via diffusion (extracellular to periplasm), encoded by E2348C_RS01240 or E2348C_RS04900 or E2348C_RS08210 or E2348C_RS12650. MetaNetX MNXR95682.
- L-Galactonate [extracellular space] <=> L-Galactonate [periplasm]. L-galactonate transport via diffusion (extracellular to periplasm), encoded by E2348C_RS12650 or E2348C_RS08210 or E2348C_RS04900 or E2348C_RS01240. MetaNetX MNXR99959.
- Molybdate [extracellular space] <=> Molybdate [periplasm]. Molybdate transport via diffusion (extracellular to periplasm), encoded by E2348C_RS01240 or E2348C_RS04900 or E2348C_RS08210 or E2348C_RS12650. Rhea 34909, 34907; MetaNetX MNXR101690.
- D-Galactonate [extracellular space] <=> D-Galactonate [periplasm]. D-galactonate transport via diffusion (extracellular to periplasm), encoded by E2348C_RS01240 or E2348C_RS04900 or E2348C_RS08210 or E2348C_RS12650. MetaNetX MNXR99961.
- D Arabinose [extracellular space] <=> D Arabinose [periplasm]. D-arabinose transport via diffusion (extracellular to periplasm), encoded by E2348C_RS01240 or E2348C_RS04900 or E2348C_RS08210 or E2348C_RS12650. MetaNetX MNXR95912.
- Iron (Fe3+) [extracellular space] <=> Iron (Fe3+) [periplasm]. Iron (III) transport via diffusion (extracellular to periplasm), encoded by E2348C_RS01240 or E2348C_RS04900 or E2348C_RS08210 or E2348C_RS12650. Rhea 34973, 34972; MetaNetX MNXR99522.
- Pyridoxine [extracellular space] <=> Pyridoxine [periplasm]. Pyridoxine transport via diffusion (extracellular), encoded by E2348C_RS12650 or E2348C_RS04900 or E2348C_RS08210 or E2348C_RS01240. Rhea 28472, 28470; MetaNetX MNXR103364.
- L-Malate [extracellular space] <=> L-Malate [periplasm]. Malate transport via diffusion (extracellular to periplasm), encoded by E2348C_RS01240 or E2348C_RS04900 or E2348C_RS08210 or E2348C_RS12650. MetaNetX MNXR101367.
- Pyridoxal [extracellular space] <=> Pyridoxal [periplasm]. Pyridoxal transport via diffusion (extracellular), encoded by E2348C_RS12650 or E2348C_RS04900 or E2348C_RS08210 or E2348C_RS01240. Rhea 28462, 28465; MetaNetX MNXR103370.
- Shikimate [extracellular space] <=> Shikimate [periplasm]. Shikimate transport via diffusion (extracellular to periplasm), encoded by E2348C_RS01240 or E2348C_RS04900 or E2348C_RS08210 or E2348C_RS12650. MetaNetX MNXR104394.
- D-Galactarate [extracellular space] <=> D-Galactarate [periplasm]. D-galactarte transport via diffusion (extracellular to periplasm), encoded by E2348C_RS01240 or E2348C_RS04900 or E2348C_RS08210 or E2348C_RS12650. Rhea 28478, 28480; MetaNetX MNXR99963.
- Selenite [extracellular space] <=> Selenite [periplasm]. Selenite transport via diffusion (extracellular to periplasm), encoded by E2348C_RS08210 or E2348C_RS04900 or E2348C_RS12650 or E2348C_RS01240. Rhea 34894, 34891; MetaNetX MNXR104325.
- D-Mannose 6-phosphate [extracellular space] <=> D-Mannose 6-phosphate [periplasm]. Mannose 6-phosphate transport via diffusion (extracellular to periplasm), encoded by E2348C_RS01240 or E2348C_RS04900 or E2348C_RS08210 or E2348C_RS12650. MetaNetX MNXR101385.
- Nicotinate [extracellular space] <=> Nicotinate [periplasm]. Nicotinic acid transport via diffusion (extracellular to periplasm), encoded by E2348C_RS01240 or E2348C_RS04900 or E2348C_RS08210 or E2348C_RS12650. MetaNetX MNXR101808.
- Sulfur dioxide [extracellular space] <=> Sulfur dioxide [periplasm]. SO2 transport via diffusion (extracellular to periplasm), encoded by E2348C_RS01240 or E2348C_RS04900 or E2348C_RS08210 or E2348C_RS12650. MetaNetX MNXR104456.
- Biotin [extracellular space] <=> Biotin [periplasm]. Biotin transport via diffusion (extracellular to periplasm), encoded by E2348C_RS12650 or E2348C_RS08210 or E2348C_RS01240 or E2348C_RS04900. Rhea 28459, 28461; MetaNetX MNXR96333.
- Sulfite [extracellular space] <=> Sulfite [periplasm]. Sulfite transport via diffusion (extracellular to periplasm), encoded by E2348C_RS01240 or E2348C_RS04900 or E2348C_RS08210 or E2348C_RS12650. MetaNetX MNXR104460.
- Gamma-butyrobetaine [extracellular space] <=> Gamma-butyrobetaine [periplasm]. Gamma-butyrobetaine transport via diffusion (extracellular to periplasm), encoded by E2348C_RS01240 or E2348C_RS04900 or E2348C_RS08210 or E2348C_RS12650. Rhea 32838, 32837; MetaNetX MNXR100053.
- Sucrose [extracellular space] <=> Sucrose [periplasm]. Sucrose transport transport via diffusion (extracellular to periplasm), encoded by E2348C_RS01240 or E2348C_RS04900 or E2348C_RS08210 or E2348C_RS12650. MetaNetX MNXR104641.
- Sulfate [extracellular space] <=> Sulfate [periplasm]. Sulfate transport via diffusion (extracellular to periplasm), encoded by E2348C_RS01240 or E2348C_RS04900 or E2348C_RS08210 or E2348C_RS12650. Rhea 34983, 34984; MetaNetX MNXR104469.
- N-Acetyl-D-glucosamine(anhydrous)N-Acetylmuramic acid [extracellular space] <=> N-Acetyl-D-glucosamine(anhydrous)N-Acetylmuramic acid [periplasm]. GlcNAc-anhMurNAc transport via diffusion (extracellular to periplasm), encoded by E2348C_RS01240 or E2348C_RS04900 or E2348C_RS08210 or E2348C_RS12650. MetaNetX MNXR95839.
- Galactitol [extracellular space] <=> Galactitol [periplasm]. Galactitol transport via diffusion (extracellular to periplasm), encoded by E2348C_RS01240 or E2348C_RS04900 or E2348C_RS08210 or E2348C_RS12650. Rhea 33146, 33144; MetaNetX MNXR100019.
- Butanesulfonate [extracellular space] <=> Butanesulfonate [periplasm]. Butanesulfonate transport via diffusion (extracellular to periplasm), encoded by E2348C_RS01240 or E2348C_RS04900 or E2348C_RS08210 or E2348C_RS12650. MetaNetX MNXR96351.
- D-Galacturonate [extracellular space] <=> D-Galacturonate [periplasm]. D-galacturonate transport via diffusion (extracellular to periplasm), encoded by E2348C_RS01240 or E2348C_RS04900 or E2348C_RS08210 or E2348C_RS12650. MetaNetX MNXR100021.
- Sulfoacetate [extracellular space] <=> Sulfoacetate [periplasm]. Sulfoaceate transport via diffusion (extracellular to periplasm), encoded by E2348C_RS08210 or E2348C_RS12650 or E2348C_RS01240 or E2348C_RS04900. MetaNetX MNXR104646.
- GDP [extracellular space] <=> GDP [periplasm]. GDP transport via diffusion (extracellular to periplasm), encoded by E2348C_RS08210 or E2348C_RS12650 or E2348C_RS04900 or E2348C_RS01240. MetaNetX MNXR100096.
- Cadmium [extracellular space] <=> Cadmium [periplasm]. Cadmium (Cd+2) transport via diffusion (extracellular to periplasm), encoded by E2348C_RS01240 or E2348C_RS04900 or E2348C_RS08210 or E2348C_RS12650. Rhea 28709, 28708; MetaNetX MNXR96499.
- D-tartrate [extracellular space] <=> D-tartrate [periplasm]. D-tartrate transport via diffusion (extracellular to periplasm), encoded by E2348C_RS08210 or E2348C_RS12650 or E2348C_RS01240 or E2348C_RS04900. Rhea 35199, 35200; MetaNetX MNXR104722.
- D-Gluconate [extracellular space] <=> D-Gluconate [periplasm]. D-gluconate transport via diffusion (extracellular to periplasm), encoded by E2348C_RS01240 or E2348C_RS04900 or E2348C_RS08210 or E2348C_RS12650. MetaNetX MNXR100210.
- L-tartrate [extracellular space] <=> L-tartrate [periplasm]. Tartrate transport via diffusion (extracellular to periplasm), encoded by E2348C_RS01240 or E2348C_RS04900 or E2348C_RS08210 or E2348C_RS12650. MetaNetX MNXR104724.
- Butyrate (n-C4:0) [extracellular space] <=> Butyrate (n-C4:0) [periplasm]. Butyrate transport via diffusion (extracellular to periplasm), encoded by E2348C_RS01240 or E2348C_RS04900 or E2348C_RS08210 or E2348C_RS12650. MetaNetX MNXR96352.